Flavonoid biosynthesis (KEGG pathway)

90 reactions in ModelSEED biochemistry, ordered through shared intermediates.

1. NADP + cis-3,4-Leucopelargonidin <=> NADPH + H+ + Aromadendrin
  cis-3,4-leucopelargonidin:NADP+ 4-oxidoreductase, rxn02238; EC 1.1.1.219; dG'0 2.0 +/- 0.4 kcal/mol (eQuilibrator)
2. NADPH + O2 + H+ + Aromadendrin => H2O + NADP + Taxifolin
  flavonoid,NADPH:oxygen oxidoreductase (3'-hydroxylating), rxn02239; EC 1.14.13.21, 1.14.13.88
3. O2 + 2-Oxoglutarate + Taxifolin => H2O + CO2 + Succinate + Quercetin
  dihydroflavonol,2-oxoglutarate:oxygen oxidoreductase, rxn01559; EC 1.14.11.23
4. NADPH + O2 + Quercetin => H2O + NADP + Myricetin
  quercetin,NADPH:oxygen oxidoreductase, rxn40107
5. NADP + Resivit <=> NADPH + H+ + Taxifolin
  leucocyanidin:NADP+ 4-oxidoreductase, rxn02598; EC 1.1.1.219; dG'0 2.0 +/- 0.4 kcal/mol (eQuilibrator)
6. NADPH + O2 + H+ + Taxifolin => H2O + NADP + Ampelopsin
  flavanone,NADPH:oxygen oxidoreductase, rxn02601; EC 1.14.13.88
7. O2 + 2-Oxoglutarate + Ampelopsin => H2O + CO2 + Succinate + H+ + Myricetin
  dihydroflavonol,2-oxoglutarate:oxygen oxidoreductase, rxn04394; EC 1.14.11.23, 1.14.20.6
8. O2 + 2-Oxoglutarate + cis-3,4-Leucopelargonidin => 2 H2O + CO2 + Succinate + Pelargonidin
  leucocyanidin,2-oxoglutarate:oxygen oxidoreductase, rxn02979; EC 1.14.11.-, 1.14.11.19
9. NADPH + O2 + H+ + p-Coumaroyl quinic acid => H2O + NADP + Chlorogenate
  trans-5-O-(4-coumaroyl)-D-quinate,NADPH:oxygen oxidoreductase (3'-hydorxylating), rxn03016; EC 1.14.13.36
10. Quinate + Caffeoyl-CoA <=> CoA + Chlorogenate
  Caffeoyl-CoA:quinate O-(3,4-dihydroxycinnamoyl)transferase, rxn01429; EC 2.3.1.133, 2.3.1.99, 3.1.2.-
11. NADP + Luteoforol <=> NADPH + H+ + Eriodictyol
  (2S)-flavan-4-ol:NADP+ 4-oxidoreductase, rxn03352; EC 1.1.1.234; dG'0 2.1 +/- 0.4 kcal/mol (eQuilibrator)
12. O2 + 2-Oxoglutarate + Eriodictyol => H2O + CO2 + Succinate + H+ + Luteolin
  flavanone,2-oxoglutarate:oxygen oxidoreductase (dehydrating), rxn02564; EC 1.14.11.22, 1.14.20.5
13. NADPH + O2 + 2 H+ + Luteolin => H2O + NADP + Quercetin
  flavonoid,NADPH:oxygen oxidoreductase (3'-hydroxylating), rxn04393; EC 1.14.13.21
14. O2 + 2-Oxoglutarate + Resivit => 2 H2O + CO2 + Succinate + H+ + IdB 1027
  leucocyanidin,2-oxoglutarate:oxygen oxidoreductase, rxn03411; EC 1.14.11.-, 1.14.11.19
15. O2 + 2-Oxoglutarate + Leucodelphinidin => 2 H2O + CO2 + Succinate + H+ + Ephdine
  leucocyanidin,2-oxoglutarate:oxygen oxidoreductase, rxn03412; EC 1.14.11.-, 1.14.11.19
16. NADP + Leucodelphinidin <=> NADPH + H+ + Ampelopsin
  leucodelphinidin:NADP+ 4-oxidoreductase, rxn03413; EC 1.1.1.219; dG'0 2.0 +/- 0.4 kcal/mol (eQuilibrator)
17. O2 + 2-Oxoglutarate + Resivit => H2O + CO2 + Succinate + Taxifolin
  leucocyanidin,2-oxoglutarate:oxygen oxidoreductase, rxn03989; EC 1.14.11.19
18. NADPH + H+ + Resivit => H2O + NADP + Cianidanol
  (2R,3S)-catechin:NADP+ 4-oxidoreductase, rxn04387; EC 1.17.1.3; dG'0 -13.2 +/- 0.4 kcal/mol (eQuilibrator)
19. NADPH + H+ + Leucodelphinidin => H2O + NADP + (+)-Gallocatechin
  (2R,3S)-catechin:NADP+ 4-oxidoreductase, rxn04388; EC 1.17.1.3; dG'0 -13.2 +/- 0.4 kcal/mol (eQuilibrator)
20. O2 + 2-Oxoglutarate + cis-3,4-Leucopelargonidin => H2O + CO2 + Succinate + Aromadendrin
  leucocyanidin,2-oxoglutarate:oxygen oxidoreductase, rxn04395; EC 1.14.11.19
21. O2 + 2-Oxoglutarate + Aromadendrin => H2O + CO2 + Succinate + H+ + Luteolin
  dihydroflavonol,2-oxoglutarate:oxygen oxidoreductase, rxn02241; EC 1.14.11.23
22. NADPH + O2 + H+ + Luteolin => H2O + NADP + Tricetin
  luteolin,NADPH:oxygen oxidoreductase, rxn40109
23. NADPH + H+ + cis-3,4-Leucopelargonidin => H2O + NADP + Afzelechin
  (2R,3S)-catechin:NADP+ 4-oxidoreductase, rxn04466; EC 1.17.1.3; dG'0 -13.2 +/- 0.4 kcal/mol (eQuilibrator)
24. CoA + p-Coumaroyl quinic acid => 4-Coumaroyl-CoA + Quinate
  p-coumaroyl-CoA:quinate hydroxycinnamoyltransferase, rxn05136; EC 2.3.1.133
25. 3 H+ + 3 Malonyl-CoA + 4-Coumaroyl-CoA => 4 CoA + 3 CO2 + Isosalipurpol
  Malonyl-CoA:4-Coumaroyl-CoA malonyltransferase(cyclizing), rxn01179; EC 2.3.1.74
26. Isosalipurpol => Naringenin
  flavanone lyase (decyclizing), rxn01769; EC 5.5.1.6
27. NADPH + O2 + H+ + Naringenin => H2O + NADP + Eriodictyol
  flavonoid,NADPH:oxygen oxidoreductase (3'-hydroxylating), rxn01765; EC 1.14.13.21, 1.14.13.88
28. O2 + 2-Oxoglutarate + Eriodictyol => CO2 + Succinate + Taxifolin
  flavanone,2-oxoglutarate:oxygen oxidoreductase (3-hydroxylating), rxn02602; EC 1.14.11.9
29. 3 H+ + 3 Malonyl-CoA + Cinnamoyl-CoA => 4 CoA + 3 CO2 + Pinocembrin chalcone
  malonyl-CoA:cinnamoyl-CoA malonyltransferase (cyclizing), rxn07777; EC 2.3.1.-, 2.3.1.74
30. Pinocembrin chalcone => Pinocembrin
  flavanone lyase (decyclizing), rxn07780; EC 5.5.1.6
31. O2 + 2-Oxoglutarate + Pinocembrin => CO2 + Succinate + Pinobanksin
  flavanone,2-oxoglutarate:oxygen oxidoreductase (3-hydroxylating), rxn07783; EC 1.14.11.9
32. Pinobanksin => Pinobanksin 3-O-acetate
  R08028, rxn07818
33. NADP + 5-Deoxyleucopelargonidin <=> NADPH + H+ + Garbanzol
  5-deoxyleucopelargonidin:NADP+ 4-oxidoreductase, rxn07788; EC 1.1.1.219; dG'0 2.0 +/- 0.4 kcal/mol (eQuilibrator)
34. NADPH + O2 + H+ + Garbanzol => H2O + NADP + Fustin
  flavonoid,NADPH:oxygen oxidoreductase (3'-hydroxylating), rxn07822; EC 1.14.13.21
35. NADP + Fisetinin-3,4-diol <=> NADPH + H+ + Fustin
  5-deoxyleucocyanidin:NADP+ 4-oxidoreductase, rxn07789; EC 1.1.1.219; dG'0 2.0 +/- 0.4 kcal/mol (eQuilibrator)
36. 5-Deoxyleucopelargonidin => 2 H+ + Garbanzol
  R08000, rxn07790; dG'0 -11.5 +/- 0.6 kcal/mol (eQuilibrator)
37. Fisetinin-3,4-diol => 2 H+ + Fustin
  R08001, rxn07791; dG'0 -11.5 +/- 0.6 kcal/mol (eQuilibrator)
38. Xanthohumol => Desmethylxanthohumol
  R08004, rxn07794; EC 2.1.1.-
39. Pinostrobin => Pinocembrin
  R08029, rxn07819
40. O2 + 2-Oxoglutarate + Pinocembrin => H2O + CO2 + Succinate + H+ + Chrysin
  flavanone,2-oxoglutarate:oxygen oxidoreductase (dehydrating), rxn07870; EC 1.14.11.22
41. 2 NADP + epi-Afzelechin <=> 2 NADPH + 2 H+ + Pelargonidin
  flavan-3-ol:NADP+ oxidoreductase, rxn11670; EC 1.3.1.77
42. 2 NADP + (-)-Epicatechin <=> 2 NADPH + 3 H+ + IdB 1027
  flavan-3-ol:NADP+ oxidoreductase, rxn11671; EC 1.3.1.77
43. 2 NADP + (-)-Epigallocatechin <=> 2 NADPH + 3 H+ + Ephdine
  flavan-3-ol:NADP+ oxidoreductase, rxn11672; EC 1.3.1.77
44. NADPH + O2 + H+ + Cinnamoyl-CoA => H2O + NADP + 4-Coumaroyl-CoA
  trans-cinnamate,NADPH:oxygen oxidoreductase (4-hydroxylating), rxn14020; EC 1.14.13.11
45. 4-Coumaroyl-CoA + Shikimate <=> CoA + 4-Coumaroylshikimate
  4-Coumaroyl-CoA:shikimate O-(hydroxycinnamoyl)transferase, rxn01743; EC 2.3.1.133
46. NADPH + O2 + H+ + 4-Coumaroylshikimate => H2O + NADP + 5-O-Caffeoylshikimic acid
  trans-5-O-(4-coumaroyl)-D-shikimate,NADPH:oxygen oxidoreductase (3'-hydorxylating), rxn07118; EC 1.14.13.36
47. CoA + 5-O-Caffeoylshikimic acid <=> Caffeoyl-CoA + Shikimate
  5-O-caffeoylshikimic acid:shikimate hydroxycinnamoyltransferase, rxn05137; EC 2.3.1.133, 3.1.2.-
48. S-Adenosyl-L-methionine + Caffeoyl-CoA <=> S-Adenosyl-homocysteine + H+ + Feruloyl-CoA
  S-Adenosyl-L-methionine:caffeoyl-CoA 3-O-methyltransferase, rxn01426; EC 2.1.1.104
49. 3 H+ + 3 Malonyl-CoA + Feruloyl-CoA => 4 CoA + 3 CO2 + Homoeriodictyol chalcone
  malonyl-CoA:feruloyl-CoA malonyltransferase (cyclizing), rxn07779; EC 2.3.1.74
50. Homoeriodictyol chalcone => Homoeriodictyol
  R07992, rxn07782
51. Homoeriodictyol => Eriodictyol
  R08012, rxn07802
52. NADPH + O2 + H+ + Eriodictyol => H2O + NADP + Dihydrotricetin
  flavanone,NADPH:oxygen oxidoreductase, rxn03353; EC 1.14.13.88
53. O2 + 2-Oxoglutarate + Dihydrotricetin => CO2 + Succinate + Ampelopsin
  flavanone,2-oxoglutarate:oxygen oxidoreductase (3-hydroxylating), rxn03414; EC 1.14.11.9
54. O2 + 2-Oxoglutarate + Naringenin => CO2 + Succinate + Aromadendrin
  flavanone,2-oxoglutarate:oxygen oxidoreductase (3-hydroxylating), rxn01767; EC 1.14.11.9
55. O2 + 2-Oxoglutarate + Aromadendrin => H2O + CO2 + Succinate + H+ + Kaempferol
  RXN1F-93.r, rxn28380; EC 1.14.11.23
56. NADPH + O2 + 2 H+ + Kaempferol => H2O + NADP + Quercetin
  kaempferol,NADPH:oxygen oxidoreductase (3'-hydroxylating), rxn39731
57. O2 + 2-Oxoglutarate + Naringenin => H2O + CO2 + Succinate + H+ + Apigenin
  flavanone,2-oxoglutarate:oxygen oxidoreductase (dehydrating), rxn01768; EC 1.14.11.22
58. NADPH + O2 + H+ + Apigenin => H2O + NADP + Luteolin
  flavonoid,NADPH:oxygen oxidoreductase (3'-hydroxylating), rxn04392; EC 1.14.13.21
59. UDP-glucose + Naringenin => UDP + H+ + Prunin
  UDPglucose:flavanone 7-O-beta-D-glucosyltransferase, rxn02074; EC 2.4.1.185; dG'0 -18.3 +/- 0.5 kcal/mol (eQuilibrator)
60. UDP-L-rhamnose + Prunin <=> UDP + H+ + Naringin
  UDP-L-rhamnose:flavanone-7-O-glucoside 2''-O-alpha-L-rhamnosyltransferase, rxn04635; EC 2.4.1.236; dG'0 -2.1 +/- 0.5 kcal/mol (eQuilibrator)
61. O2 + 2-Oxoglutarate + Dihydrotricetin => H2O + CO2 + Succinate + H+ + Tricetin
  flavanone,2-oxoglutarate:oxygen oxidoreductase (dehydrating), rxn04406; EC 1.14.11.22
62. Isoliquiritigenin => Liquiritigenin
  flavanone lyase (decyclizing), rxn04411; EC 5.5.1.6
63. Liquiritigenin => 3 H+ + 7,4'-Dihydroxyflavone
  R07712, rxn07526
64. NADPH + H+ + Naringenin <=> NADP + Apiforol
  (2S)-flavan-4-ol:NADP+ 4-oxidoreductase, rxn04462; EC 1.1.1.234; dG'0 -2.1 +/- 0.4 kcal/mol (eQuilibrator)
65. Apigenin => Vitexin
  R06822, rxn04637
66. 4-Coumaroyl-CoA => Caffeoyl-CoA
  p-coumaroyl-CoA:caffeoyl-CoA 3-hydroxylase, rxn05139; EC 1.14.13.-
67. 3 H+ + 3 Malonyl-CoA + Caffeoyl-CoA => 4 CoA + 3 CO2 + Eriodictyol chalcone
  malonyl-CoA:caffeoyl-CoA malonyltransferase (cyclizing), rxn07778; EC 2.3.1.74
68. Eriodictyol chalcone => Eriodictyol
  R07991, rxn07781
69. NADPH + 4 H+ + 3 Malonyl-CoA + 4-Coumaroyl-CoA => H2O + NADP + 4 CoA + 3 CO2 + Isoliquiritigenin
  malonyl-CoA:4-coumaroyl-CoA malonyltransferase (cyclizing, reducing), rxn07219; EC 1.3.1.-, 2.3.1.170, 2.3.1.74
70. Isoliquiritigenin => Butein
  R07994, rxn07784
71. Butein => Butin
  flavanone lyase (decyclizing), rxn07785; EC 5.5.1.6
72. O2 + 2-Oxoglutarate + Butin => CO2 + Succinate + Fustin
  flavanone,2-oxoglutarate:oxygen oxidoreductase (3-hydroxylating), rxn07787; EC 1.14.11.9
73. O2 + 2-Oxoglutarate + Liquiritigenin => CO2 + Succinate + Garbanzol
  flavanone,2-oxoglutarate:oxygen oxidoreductase (3-hydroxylating), rxn07786; EC 1.14.11.9
74. NADPH + O2 + H+ + Liquiritigenin => H2O + NADP + Butin
  flavonoid,NADPH:oxygen oxidoreductase (3'-hydroxylating), rxn07792; EC 1.14.13.21
75. DMAPP + Isosalipurpol => PPi + Desmethylxanthohumol
  R08003, rxn07793; EC 2.5.1.-
76. Isosalipurpol => THC 4'-glucoside
  R08006, rxn07796
77. O2 + THC 4'-glucoside => H2O + Aureusidin 6-O-glucoside
  2',4,4',6'-tetrahydroxychalcone 4'-O-glucoside:oxygen oxidoreductase, rxn07798; EC 1.21.3.6
78. Eriodictyol chalcone => PHC 4'-O-glucoside
  R08007, rxn07797
79. O2 + PHC 4'-O-glucoside => H2O + Bracteatin 6-O-glucoside
  2',3,4,4',6'-peptahydroxychalcone 4'-O-glucoside:oxygen oxidoreductase, rxn07799; EC 1.21.3.6
80. O2 + 2 PHC 4'-O-glucoside => 2 H2O + 2 Aureusidin 6-O-glucoside
  2',3,4,4',6'-peptahydroxychalcone 4'-O-glucoside:oxygen oxidoreductase, rxn07800; EC 1.21.3.6
81. UDP-glucose + Isosalipurpol => UDP + H+ + Phlorizin chalcone
  R08013, rxn07803; EC 2.4.1.-; dG'0 -18.4 +/- 0.5 kcal/mol (eQuilibrator)
82. UDP-glucose + Hesperetin => UDP + H+ + Hesperetin 7-O-glucoside
  UDP-glucose:flavanone 7-O-beta-D-glucosyltransferase, rxn07811; EC 2.4.1.185; dG'0 -18.3 +/- 0.5 kcal/mol (eQuilibrator)
83. UDP-L-rhamnose + Hesperetin 7-O-glucoside <=> UDP + H+ + Neohesperidin
  UDP-L-rhamnose:hesperetin-7-O-glucoside 2''-O-alpha-L-rhamnosyltransferase, rxn07812; EC 2.4.1.236; dG'0 -2.1 +/- 0.5 kcal/mol (eQuilibrator)
84. Naringenin => Hesperetin
  R08026, rxn07816
85. Homoeriodictyol chalcone => Eriodictyol chalcone
  R08031, rxn07821
86. UDP-glucose + Eriodictyol chalcone => UDP + H+ + PHC 4'-O-glucoside
  UDP-alpha-D-glucose:2',3,4,4',6'-pentahydroxychalcone 4'-O-beta-D-glucosyltransferase, rxn39883; dG'0 -18.4 +/- 0.5 kcal/mol (eQuilibrator)
87. O2 + 2-Oxoglutarate + Pinobanksin => H2O + CO2 + Succinate + H+ + Galangin
  dihydroflavonol,2-oxoglutarate:oxygen oxidoreductase, rxn07871; EC 1.14.11.23
88. Naringenin => 8-C-Glucosylnaringenin
  R08129, rxn11515
89. 8-C-Glucosylnaringenin => 4 H+ + Vitexin
  R08130, rxn11516
90. UDP-glucose + Isosalipurpol => UDP + H+ + THC 4'-glucoside
  UDP-alpha-D-glucose:2',4,4',6'-tetrahydroxychalcone 4'-O-beta-D-glucosyltransferase, rxn39882; EC 2.4.1.286; dG'0 -18.4 +/- 0.5 kcal/mol (eQuilibrator)